bisphenol A (part 1 of 39)
Homo sapiens, Comparative Toxicogenomics Database, MeSH C006780

Bisphenol A results in decreased expression of mRNA:
- AAMDC, ABHD3, ACD, ACIN1, ACOT9, ACSL4, ACTG2, ACTL6A, ACTR3, ADAM19, ADAMTS6, ADGRE5, ADK, AK2, AKAP12, AKAP5, AKT3, ALDH1B1, ALG14, ALYREF, ANAPC11, ANKRD1, ANKRD13A, ANLN, ANP32E, ANXA2P1, ANXA2P2, ANXA3, AP3S1, APEH, APH1A, APOBEC3B, ARHGAP11A, ARHGAP11B, ARHGAP18, ARHGAP19, ARHGAP24, ARHGAP29, ARHGDIB, ARL13B, ARL6IP1, ARL6IP6, ARPC2, ARSJ, ARSK, ASF1B, ASPM, ATAD2, ATAD3A, ATAD3B, ATAD3C, ATAD5, ATP5IF1, ATP5MC1, ATP5MF, ATP5MJ, ATP5PB, ATP6V1D, ATP8B1, AUNIP, AURKA, AURKB, B3GNT2, B4GALT3, BARD1, BAZ1A, BCAR3, BCCIP, BCL2L12, BCL2L2, BDNF, BIRC2, BIRC3, BLM, BLMH, BMPER, BNIP1, BNIP3, BORA, BRIP1, BRK1, BTBD10, BTG3, BUB1, BUB3, BUD13, BUD23, BZW1, BZW2, C11orf24, C12orf75, C1D, C1orf146, C1QTNF9B, C3orf52, C8orf33, CACYBP, CAP1, CAPZA1, CAPZB, CASS4, CAV2, CAVIN1, CAVIN4, CBX5, CCBE1, CCDC15, CCDC50, CCDC81, CCDC82, CCN1, CCNA2, CCNB2, CCNC, CCND1, CCNE1, CCNE2, CCNF, CCNL1, CCNQ, CCT3, CCT5, CCT6A, CD274, CD59, CDAN1, CDC123, CDC25A, CDC25C, CDC26, CDC37, CDC42SE1, CDC45, CDC6, CDC7, CDCA2, CDCA3, CDCA4, CDCA5, CDH2, CDK1, CDK2, CDK7, XTBD1, CDR2, CDT1, CDV3, CENPA, CENPB, CENPE (PMID 29275510)
- CENPI, CENPK, CENPL, CENPM, CENPN, CENPO, CENPT, CENPU, CENPV, CENPW, CENPX, CEP128, CEP15, CEP152, CEP43, CEP44, CEP55, CFL1, CGAS, CHAF1A, CHAF1B, CHCHD7, CHEK1, CHIC2, CHML, CHORDC1, CHSY3, CHTOP, CIP2A, CISD1, CKAP2, CKAP2L, CKS2, CLDN1, CLDN12, CLEC14A, CLIC1, CLSPN, CLTB, CMC1, CMC2, CMPK1, CNN2, CNOT9, CNTROB, COA1, COMMD2, COPS3, COPS5, COPS8, COQ2, COX16, COX7C, CPA4, CPAP, CPED1, CPPED1, CPSF6, CRAMP1, CREBZF, CREM, CRY1, CRYBG1, CSE1L, CSGALNACT2, CSNK1D, CSRNP1, CSTF2, CTNNAL1, CWC15, CWF19L1, CYCS, CYRIB, CYTOR, DAZAP1, DBF4B, DCAF15, DCBLD1, DCK, DCLRE1B, DDAH1, DDIAS, DDX11, DDX39B, DDX47, DEK, DEPDC1, DEPDC1B, DEPDC7, DHFR, DHRS11, DIABLO, DIAPH1, DIAPH3, DIO2, DKK1, DLGAP5, DNA2, DNAJA2, DNAJB12, DNAJB4, DNAJC17, DNAJC7, DNTTIP2, DONSON, DPAGT1, DPM1, DR1, DRAM1, DRAP1, DSCC1, DSN1, DTL, DTYMK, DUSP14, DYNLT1, EBNA1BP2, ECI2, ECT2, EDC4, EDN1, EED, EEF1AKMT2, EEF1E1, EEF1G, EHD1, EIF2B3, EIF2S1, EIF3I, EIF3J, EIF4A1, EIF4A3, EIF4G1, EIF5AL1, ELN, EMC8, EMD, EME1, EMG1, EML5, EMP3, ENPP1, ENTPD7, ENY2, EPHA2, ERCC2, ERCC6L, EREG, ERGIC2, ERH (PMID 29275510)
- ERLIN1, ERRFI1, ERVK3-1, ESCO2, ESM1, ETS1, ETV4, EVA1A, EWSR1, EXOSC10, EXOSC2, EXOSC3, EXOSC8, EXOSC9, EZH2, EZR, F3, FABP5, FAIM, FAM107B, FAM111A, FAM111B, RTL8C, FAM216A, FAM3C, RUMY1, RUMY2, FAM76B, SACK1D, TSLIG3B, FANCA, FANCD2, FANCE, FANCG, FANCI, FANCL, FANCM, FBL, FBXO5, FCF1, FDX1, FEN1, FERMT2, FGF1, FGF5, FH, FHL2, FHOD3, FIRRM, FJX1, FKBP14, FKBP1A, FKBP3, FLII, FNBP4, FOXE1, FRG1, FST, FSTL1, FSTL3, FUS, G0S2, GABPB1, GABRB1, GALNT6, GAR1, GAS5, GEMIN2, GEMIN4, GEMIN6, GGCT, GGH, GINS1, GINS2, GINS4, GJC1, GLIPR1, GLMN, GLO1, GMNN, GNG11, GNL3, GPATCH4, GPR39, GPSM2, GRAMD1B, GRAMD2B, GSTO1, GTF2A2, GTF2H2C, GTPBP1, GTPBP4, GTSE1, H1-1, H1-2, H1-3, H1-4, H1-5, H2AC10P, H2AC11, H2AC12, H2AC13, H2AC15, H2AC16, H2AC20, H2AC21, H2AC4, H2AC7, H2AC8, H2AX, H2AZ1, H2BC10, H2BC11, H2BC12L, H2BC13, H2BC14, H2BC15, H2BC18, H2BC27P, H2BC3, H2BC4, H2BC6, H2BC7, H2BC8, H2BC9, H2BP1, H3C1, H3C10, H3C11, H3C12, H3C2, H3C6, H3C7, H3C8, H4C11, H4C13, H4C2, H4C3, H4C4, H4C5, H4C6, H4C8, HAPLN3, HASPIN, HAT1, HAUS8, HBD, HBEGF, HDAC3, HDGFL3 (PMID 29275510)
- HELLS, HERC4, HHIP, HIGD1A, HIRIP3, HMGA2, HMGB1, HMGB2, HMGB3, HMMR, HNRNPA1, HNRNPA1P10, HNRNPA1P6, HNRNPA2B1, HNRNPA3, HNRNPAB, HNRNPC, HNRNPH1, HNRNPL, HNRNPM, HNRNPR, HPF1, HPRT1, HSBP1, HYLS1, IER2, IER3IP1, IGFBP5, IGKV1D-13, IKBIP, IL11, IL32, IL7R, ILF2, ILK, ILKAP, IMPA1, INCENP, ING3, INPP5A, IQGAP3, ITGB1BP1, ITGB3, ITGB3BP, ITPRID2, ITPRIP, JPT1, KBTBD8, KCTD20, KCTD5, KCTD9, KHDRBS3, KIAA1586, KIF11, KIF14, KIF15, KIF18A, KIF18B, KIF20A, KIF20B, KIF22, KIF23, KIF2C, KIF4A, KIF4B, KIFC1, KNL1, KNSTRN, KNTC1, KPNA2, KPNA4, KPNB1, KRTAP1-5, KRTAP2-1, KRTAP4-12, LAMB3, LAS1L, LDHA, LIAS, LIG1, LIMA1, LINC01116, LMF2, LMNB1, LMO4, LPXN, LRR1, LRRC59, LRRC8A, LRRC8C, LRRC8D, LRRN3, LSM1, LSM3, LTO1, LUC7L2, LY6G5B, LYAR, LYPD1, LYPLA1, MAFK, MAGOH, MAGOHB, MAK16, MAMLD1, MAP2K1, MAP2K3, MAPK8, MAPKAPK5-AS1, MARCHF3, MARCHF5, MASTL, MB21D2, MC1R, MCFD2, MCM10, MCM2, MCM3, MCM4, MCM5, MCM6, MCM7, MCM8, MCMBP, MCTS1, MCUB, MED10, MED21, MELK, MESD, METAP2, METTL3, MGAT2, MICOS10, MIR137HG, MIR17HG, MIR221, MIR622, MIS18A, MIS18BP1, MLH1, MMP19, MMS22L, MNAT1, MND1, MOB4, MOK, MORF4L2, MPC2, MR1 (PMID 29275510)
- MRPL18, MRPL20, MRPL3, MRPL32, MRPL33, MRPL35, MRPL42, MRPL47, MRPL50, MRPL58, MRPL9, MRPS21, MRPS23, MRPS35, MRPS7, MRTO4, MSTO1, MTBP, MTCH1, MTF2, MTFR2, MTMR6, MTPAP, MTRF1L, MYBL1, MYEF2, MYL12A, MYL12B, MYL12BP3, MYL6, MYO19, MYPN, NAA10, NAA20, NAE1, NAP1L4, NASP, NCAPD2, NCAPD3, NCAPG, NCAPG2, NCAPH, NCBP1, NCBP2, NCEH1, NUCLEOLIN, NDC1, NDFIP2, NDUFA1, NDUFA12, NDUFAB1, NDUFAF6, NDUFB3, NDUFB6, NDUFC2, NDUFS5, NDUFV2, NEDD4L, NEIL3, NEK2, NEK7, NEURL4, NFKB1, NFKB2, NFKBIA, NFKBIE, NFKBIZ, NFYB, NGDN, NIP7, NLK, NLRP10, NME1, NME2P1, NOCT, NOL11, NOL12, NOL6, NOP16, NOP56, NOPCHAP1, NPM3, NPTN, NREP, NRIP3, NRK, NRXN3, NSD2, NSMCE4A, NSUN2, NTF3, NTMT1, NUAK2, NUCKS1, NUDC, NUDCD1, NUDT13, NUF2, NUP35, NUP37, NUP50, NUP85, NUP88, NUSAP1, OIP5, OR4P4, ORC1, ORC6, OSTCP1, OSTF1, OXCT1, OXTR, P3H2, PAGR1, PAIP1, PAK1, PAK1IP1, PALS1, PARP1, PARP2, PAX8-AS1, PBK, PCBP2, PCDH7, PCLAF, PCMT1, PCNA, PCNX4, PCSK7, PDAP1, PDCD1LG2, PDGFC, PDHA1, PDHB, PDLIM1, PDLIM5, PDSS1, PFAS, PFDN6, PGAM1, PGM3, PHB2, PHF19, PIH1D1, PIMREG, PITPNB, PKMYT1, PLAU, PLAUR, PLK1 (PMID 29275510)
- PLK4, PLOD2, PLP2, PLS3, PM20D2, PMAIP1, PNN, PNP, POC1A, POC5, POGLUT2, POLA1, POLA2, POLB, POLD1, POLD2, POLD3, POLE2, POLE3, POLR1E, POLR2D, POLR2J, POLR3K, POMP, POP4, POP5, PPA1, PPIF, PPIH, PPM1G, PPP1R14B, PPP1R18, PPP2CB, PPP3CB, PRC1, PRELID3B, PRIM1, PRKAG1, PRMT6, PRP4K, PRPF3, PRPF38B, PRR11, PSMA1, PSMA2, PSMA3, PSMA4, PSMA5, PSMA6, PSMA7, PSMB3, PSMB7, PSMC1, PSMC3, PSMC3IP, PSMC5, PSMC6, PSMD12, PSMD14, PSMD3, PSMD6, PSMD9, PSME3, PSMG1, PSMG2, PSMG3, PSRC1, PSTPIP2, PTBP1, PTGER4, PTGES3, PTGES3L-AARSD1, PTGS2, PTS, PTTG1, PUM3, PYCR3, QDPR, RAB11A, RAB8A, RABGEF1, RABGGTB, RACGAP1, RAD18, RAD51, RAD51AP1, RAD54B, RAD54L, RAN, RANBP1, RANP1, RAP1GAP2, RASGRP3, RASSF1, RBBP7, RBL1, RBM24, RBMX, RBX1, RCHY1, RECQL4, REEP4, RELB, RELT, RFC2, RFC3, RFC4, RFC5, RFWD3, RGMB, RGS4, RHEB, RHOB, RHOC, RLIG1, RMP24, RNASEH2A, RNF19A, RNVU1-15, RPA1, RPE, RPL10, RPL10A, RPL13A, RPL17, RPL18A, RPL21, RPL22L1, RPL24, RPL26P30, RPL27A, RPL29, RPL3, RPL34P34, RPL36A, RPL36AL, RPL37A, RPL37AP8, RPL39, RPL39L, RPL5, RPL7, RPL7A, RPL9, RPS13, RPS14, RPS15AP1, RPS18P9, RPS2, RPS24 (PMID 29275510)
- RPS26, RPS27A, RPS3A, RPS3AP47, RPS4XP21, RPS7, RPS7P1, RPSA, RPSAP19, RRM1, RRM2, RRP15, RRP36, RRP8, RRS1, RSRC2, RTRAF, RUVBL2, S100A16, S100A3, SAAL1, SAP30BP, SARNP, SASS6, SCARNA10, SCARNA6, SCARNA9, SCARNA9L, SCLT1, SEC14L2, SEC22A, SEC24A, SEC24C, SEC61G, SEH1L, SELENOS, SEMA7A, SENP2, SENP3, SERPINB7, SERTAD4, SF3B6, SFPQ, SFT2D1, SFXN2, SGCB, SHCBP1, SHLD2P3, SHMT1, SKA3, SLC19A1, SLC25A17, SLC25A4, SLC25A5, SLC38A10, SLC39A10, SLC43A3, SLC52A2, SLC7A6, SLITRK1, SMAGP, SMC4, SMG9, SMIM12, SMTN, SMURF2, SMYD2, SNHG1, SNHG12, SNHG16, SNHG17, SNHG29, SNORA21, SNORA28, SNORA38B, SNORA3B, SNORA5A, SNORA65, SNORA71A, SNORA71C, SNORA71D, SNORA75, SNORD104, SNORD116-2, SNORD12C, SNORD30, SNORD50B, SNORD52, SNORD53, SNORD60, SNORD75, SNORD78, SNRNP25, SNRNP27, SNRNP70, SNRPA, SNRPB, SNRPC, SNRPD1, SNRPD3, SNRPE, SNRPEP2, SNRPF, SNRPG, SPAG5, SPARC, SPC24, SPHK1, SPIN4, SPOCD1, SPRY2, SPRY4, SPTSSA, SRGN, SRP9, SRPK1, SRRT, SRSF2, SRSF3, SRSF5, SRSF7, SSBP1, SSRP1, ST3GAL5, STAG3L1, STAMBPL1, STARD13, STIL, STK17A, STK39, STMN1, STRAP, SUB1, SUMO2, SUN2, SYNPO2L, TACC3, TAF11, TAF13, TAF15, TAF1B, TAF1D, TAGLN, TAGLN2, TARS2, TBC1D1, TCF19, TCOF1, TDP1, TEFM (PMID 29275510)
- TEX30, TFAP2C, TGM2, THOC3, THOC7, TIA1, TIAL1, TICRR, TIMM17A, TIMM21, TIMM23, TIPIN, TM2D2, TM4SF1, TMA16, TMA7, TMEFF2, TMEM106C, TMEM167B, CDC50A, TMEM62, TMEM71, TMPO, TMSB15A, TNFAIP1, TNFAIP3, TNFRSF6B, TNFSF4, TNS1, TOMM34, TOP2A, TOPBP1, TOR4A, TPRKB, TPT1, TPX2, TRA2A, TRA2B, TRAIP, TRAPPC4, TRIM59, TRIP13, TRMT6, TRMT61B, TRNAU1AP, TROAP, TRPC6, TSN, TSPAN13, TTC9C, TTK, TUBA1C, TUBB2A, TUBB4B, TWSG1, TXNDC17, TYMS, UAP1, UBA5, UBE2C, UBE2E3, UBE2G1, UBE2G2, UBE2K, UBE2N, UBE2NL, UBE2S, UBE2T, UBE2V2, UCK2, UFC1, UHRF1, UHRF2, UIMC1, UMPS, URB2, USP1, USP16, USP39, USP53, UTP11, VASP, VBP1, VGLL3, VKORC1L1, VPS29, VRK1, VTA1, WBP4, WDHD1, WDR20, WDR33, WDR4, WDR47, WDR5, WDR62, WDR76, WEE1, WNT5B, WWC1, XRCC2, YEATS4, YWHAE, YWHAH, ZDHHC2, ZFAS1, ZFPM2, ZGRF1, ZNF143, ZNF207, ZNF346, ZNF367, ZNF587B, ZNF670, ZNF678, ZNF85, ZRANB2, ZW10, ZWILCH, ZWINT (PMID 29275510)
- ABCA5, ADD2, AGAP3, AK7, ALDH16A1, ALG5, AMH, APCDD1, APEX2, APOBEC2, ARGLU1, ARL17B, ATP13A1, ATP5MC3, MT-ATP8, ATPAF1, AUTS2, B3GALT6, BNIP3P17, BRD7, BRINP1, CALU, CBR4, CCDC141, CCDC192, CD63-AS1, CDH15, CEP89, CHAC2, CHCHD2, CHGB, COQ4, MT-CO1, MT-CO2, MT-CO3, MT-CYB, DDN, DESI1, DHX15, DNAAF10, DNPH1, DPY19L4, E2F2, E2F7, EID1, EIF3M, ELOVL2, EP400P1, EPB41L5, EPN1, ERICH1, EVX2, FAHD1, FAM161A, MIMS2, FARP2, FUZ, GACAT3, GAMT, GLCE, GMPR, GMPS, GNB1-DT, GPR173, GPR62, GRHPR, GSPT1, H3-3B, H3P36, HERPUD2-AS1, HMGB1P5, HNRNPA1L3, HPCA, HSPB8, HUNK, INO80E, ITPRIPL1, LINC01363, LINC01563, LOXL4, LRRC10B, LSM6, LTBP3, MAPKAPK5, MAST3, MAT2A, MBD3, MIR1244-2, MRPS17, MTATP6P1, MTCO1P12, MTHFD2L, MTND2P28, NAGLU, MT-ND1, MT-ND2, MT-ND3, MT-ND4, MT-ND4L, MT-ND5, MT-ND6, NDST1, NDUFA10, NDUFS6, NEURL1B, NFATC2IP, NPHS1, NR2C1, NRTN, NTHL1, NTRK1, NUDT5, NUP42, NUP58, NVL, ODC1, ODF2, OTULINL, PA2G4, PEBP1, PINCR, PLBD2, PLEKHA5, PLEKHH1, PNPT1, POLR1A, POLR2K, POU4F1, PPIA, PRDX3, PRDX5, PRTFDC1, PSMB2, RBM12, RCOR3, RCVRN, RIC8A, RN7SL181P, RPL10P15, RPS28, RRP9, RTL8B, SAMSN1, SDC2, SDHAP3, SF3A3, SGK3, SH3BGRL, SHBG, SLC25A16 (PMID 33670352)
- SLC25A35, SLC38A5, SMS, SPDYE3, SRD5A3, SRGAP2, STIM2, STK25, STRIP2, TAF9B, TBC1D8-AS1, TCF7, THOP1, THRSP, TMEM107, TMEM120B, TMEM44, TMOD2, TMSB10, TOR3A, TP53I11, TPBGL, TPM3P9, MT-TC, MT-TE, MT-TL1, MT-TL2, MT-TN, MT-TS2, TTC3, TYMSOS, UBE2B, UCHL5, UPF3B, UPK3BL2, UTP6, VPS52, WNT9A, YTHDF3-DT, ZAP70, ZBED3-AS1, ZMAT2, ZNF66, ZXDC (PMID 33670352)
- ACOT6, AGAP11, AKR7A3, ANGPTL3, ANKRD20A12P, APOD, ARHGAP40, ARHGEF26-AS1, ARRDC3-AS1, ASH1L-AS1, ASPRV1, BLACAT1, BOLL, C16orf54, C4B, CALB2, CARMIL3, CBLC, CCDC154, CCDC177, CCDC184, CEP170P1, CFHR4, CHRNA7, CITED1, COX7B2, CPEB1-AS1, CRIP1, CTAGE11P, CYGB, CYP2S1, CYTIP, DAAM2, DACH1, DDX59-AS1, DIAPH2-AS1, DIRC3, DUXAP10, DZIP1L, ENPP2, FABP3, FAM209B, FAM228B, SACK1C-AS1, FBXO34, FBXO6, FCGR1BP, FCRLB, FHAD1, FILNC1, FREY1, FRMD3, FRMPD3, GAS2, GLIS3-AS1, GNAS-AS1, GNRH1, GPC5, GPR132, GPR162, GPR176, GPR4, GPR83, GRIN2A, H2AC17, HHLA2, HOGA1, HRK, IFI44L, IL15, ITGA5, IZUMO1, KANK3, KCNJ11, KLHL7-DT, KLRA1P, KRT19P2, KRT8P41, KRTAP5-9, L3MBTL3, LERFS, LIN28A, LINC00597, LINC00937, LINC00960, LINC01179, LINC01556, LINC01605, LINC01929, LINC02389, LINC02585, LNX1-AS2, LRRC69, LRRC74B, LRRC8C-DT, MAGOH2P, MALINC1, MAN1C1, MFNG, MFSD2A, MIR924HG, MMEL1, MUC20, NALCN, NAP1L3, NCF2, NLRP12, NOX5, NUDT6, OGFR-AS1, OR7D2, PAPOLB, PCDHB11, PDE2A, PLEKHM3, PLS3-AS1, POTEE, POTEJ, POU2F3, PROSER3, PTGIS, RAB19, RAB3C, REP15, RHBDL3, RIDA, RNF125, RNF227, RNF32, RPH3A, SEM1, SEMA3G, SEPSECS-DT, SKAP1, SLC14A2, SLC23A1, SLC24A4, SLC30A8, SLC36A3, SLC9B2, SLCO1B7, SMIM2, SNORA37, SNORA64, SNORA66, SNORD58C, SNORD80, SOWAHA, SPATA17, SPINK4 (PMID 31715268)
- SRGAP3, STAG3L5P-PVRIG2P-PILRB, STOX1, STX11, STXBP5-AS1, SYNGR4, TACR2, TBC1D26, TDRD5, TFAP2E, THBD, TJP3, TMEM236, TMEM25, TMEM61, TMOD4, TNFSF13B, TOLLIP-DT, TRABD2B, TRHDE-AS1, TSTD3P, TVP23A, UBXN11, USP2, VAC14-AS1, VPS33B-DT, VSNL1, VTRNA1-3, WSCD1, ZBTB32, ZDBF2, ZDHHC21, ZGLP1, ZNF224, ZNF233, ZNF391, ZNF528, ZNF564, ZNF565, ZNF610 (PMID 31715268)
- AARD, ACTA2, ACTC1, ADAMTS9-AS2, AGAP10P, AMIGO2, AMZ1, ANGPT1, ANGPTL4, AOC3, APAF1, AQP1, ARHGAP5-AS1, ARL6, AXIN2, BEX1, BMP4, BMP6, BRIX1, C11orf96, C18orf32, C18orf54, C1orf115, C1orf53, C21orf58, C9orf72, CA3, CA8, CAVIN2, CBLN3, CCL11, CCN2, CD200, CEND1, CFAP69, CH25H, CHN1, CLIC3, CMPK2, CNN1, COL8A1, CPT1A, CSGALNACT1, CSTA, CXCL1, CXCL6, CYP2T1P, DCHS2, DCLK2, DGKE, DLEU2, DNAJC27-AS1, DPT, EFHD1, EPB41L4A, EPHB3, EPSTI1, FAM167A, FGD4, FGF9, FGL2, FRMPD4, GABRA5, GK5, GLI1, GPR158, GPHRA, GREB1L, GRHL1, GRIK2, H4C12, HAS2, HEYL, HJURP, HOXB5, HOXC8, HRCT1, HROB, HSPB7, HTRA3, IGF2, IGFBP2, IGSF3, INAFM2, INMT, IRAG1, ISG20, ITGA8, JADE1, KCNJ8, KCNK3, KCNS2, KIF26B, KRT18, KRT81, LBH, LIF, LIFR-AS1, LIMCH1, LINC01111, LINC02878, LIPM, LRRN2, LRTOMT, LYL1, MAB21L1, MAMDC2, MAP10, MARCHF4, MFAP3L, MIATNB, MINDY2, MIR31HG, MKX, MORN2, MT1F, MYBL2, MYH11, MYOCD, NDNF, NOG, NPTX1, NPY1R, NR4A1, NR4A3, NRCAM, OLAH, OSR2, PDK4, PILRA, PINLYP, PLXNA4, POM121L9P, PPP1R36, PRELP, PRR15, PRSS53, PTGS1, RARA-AS1, RCAN1, RGCC, RGMA, RGS16, RIMS1, RNF150, RNF217, RTN1, SCRG1, SEPTIN11, SERP2 (PMID 27685785)
- SERPINE1, SERPINE2, SGCD, SHROOM3, SLC26A10P, SLC4A8, SLC8A1, SLC9B1, SPATA41, SPDL1, SPRY1, STAG3, SYNM, SYNPO2, SYT15, TENM2, TGDS, TINAGL1, TIPARP, TLL1, CDC50B, TNC, TNFRSF11B, TNFRSF19, TPD52L1, TRIL, TSPAN2, TUBD1, UCP2, VTN, ZBTB16, ZNF266, ZNF682, ZNF789, ZSWIM4 (PMID 27685785)
- ABCA12, ACVR2A, ADARB1, AFF4, ANKDD1A, ANKRD13C-DT, ANKRD28, ARHGAP45, ATF6, ATP9A, BBOX1, BCL11A, BCL2L11, BCL2L13, BCL6, BTN3A2, CAPN1, CD99L2, CFAP53, CIR, CP, DCN, DFFB, DGAT2, DHRS3, DNAJC16, DST, DUSP1, DUSP16, EBF1, EDA, EEF1AKMT3, EFHC1, ELL2, FADS3, FARP1, FBXO9, FGFR1OP2, FHL1, FOXP1, GAB2, GALNT15, GBP2, GJA3, GNPTAB, GPC4, GRAMD2A, GRK3, HDAC9, HSD11B1, IGF1R, IL13RA1, IL18R1, ITGA4, ITSN2, JAG1, JAG2, JAK1, KCNAB2, KLF9, KLHDC8B, KLHL13, KLRK1, KMT2A, LETMD1, LONRF1, LOX, LRCH3, LYPLAL1, MAP2K5, MAPT, MARK1, MCEE, METTL9, MGST1, MRPL39, MSX2, MTSS1, NIPA1, NPL, NUDT2, NXN, OGA, OGFRL1, OSBPL6, PARD3, PARD6G, PCDHB14, PDCD5, PDZK1IP1, PEX11A, PIK3R1, PIR, PKIA, PLEKHA6, PPIL6, PRKAG2, PRKCH, PURA, RAB13, RAB4A, RBMS3, RERE, RHOQ, RHOU, RIOK3, RNF128, RNF135, RNPC3, RPL37, RUFY1, SENP6, SFRP1, SFXN1, SGSH, SH3BP2, SLC25A28, SLC7A8, SLIT2, SMAD5, SMYD3, SOD2, SORL1, SRSF11, SSR2, STAT5B, STK16, SULT1E1, SYNE1, TAFA1, TAFA2, TARS3, TBC1D8B, TLR3, TMEM37, TMEM47, TMEM67, TMEM80, TMEM91, TMLHE, TOMM20, TOP1MT, TOX, TPCN2, TPPP, TRIM69, TSLP, TSPAN5, TTC7B, TWIST1 (PMID 22576693)
- UACA, UBE2Q1, UBE2Z, VIM, VPS41, WLS, WWOX, ZBTB10, ZBTB20, ZC3H11A, ZHX2, ZNF197, ZNF219, ZNF488 (PMID 22576693)
- ABCC5, ACAP1, ADCY6, ADGRE2, AGAP6, AHDC1, ALG2, ANKRD11, ANKRD36C, ARHGAP12, ARHGAP8, ATG9A, ATP9B, ATXN3, B4GALT4, BTN3A3, C19orf25, CALM1, CBFA2T3, CCDC125, CCDC88B, CCT6A3P, CD46P1, CERCAM, CLK2, COL13A1, CRNDE, DCAF17, DDX5, DMBX1, DMXL1, DNER, ELMO2, ELMOD1, ENGASE, ERMAP, ETV1, FAM157C, TENT5A, FAR2P1, FBXL15, FOS, FOXN3, GCH1, GCNA, GCNT1, GSTM3P1, GTF2IRD2, HERC2P2, H2AC6, HMCN1, IDNK, ITGB5, JAK2, KAZN, KHDC4, KLRC4-KLRK1, KRT15, LAMC2, LCN2, LENG8, LINC00174, LINC00342, LINC01311, LIPG, LRP5L, LRRC66, LUC7L3, MAP4, MAP9, MARCHF1, MARVELD2, MAST4, MIR222HG, MLLT10, MMP1, MRE11, MRPL52, MSH4, MYO9B, NEAT1, NEU3, NHS, NPR2, NTN4, NUMB, OSBPL3, OSER1-DT, TENT4A, PARP11, PARP3, PCDH9, PI4KAP1, PITPNA, PITX2, PLAGL1, PLXNB1, POFUT2, POLR2J3, POSTN, PPP2R3B, PPP2R5B, PSMC2, PTPRA, RADX, RAP1GAP, RCBTB2, REPS1, RHBG, RHPN1-AS1, SAMD13, SAT1, SDHAF3, SEC14L1, SEZ6L2, SIPA1L2, SLC10A7, SLC16A5, SLC22A31, SLC25A46, SLC9A6, SLC9A8, SRSF1, ST3GAL2, ST6GALNAC6, TBC1D22A, TCAF2, TCEANC, TCF3, TK2, TMEM147-AS1, TMEM191A, TRIM26, U2AF1, UBAP1L, USP37, VMP1, WNT10A, ZBTB7A, ZCCHC9, ZDHHC14, ZFAND6, ZFC3H1, ZNF211, ZNF326, ZNF329, ZNF691, ZNF81, ZSCAN20 (PMID 36232920)
- ACTB, AGPAT4, ALG3, ANXA2, ARHGEF19, ARHGEF4, ASB1, MT-ATP6, B3GALT4, B4GALT1, BAG2, BCL9L, CACNA1A, CACNA1G, CARS2, CCDC14, CD320, CENPF, CLCF1, CTPS1, CYB5R3, DHX29, DIMT1, EDF1, EIF2AK4, EIF4E2, EMC10, ERLEC1, FAM120A, FAN1, FKBP15, FNDC3A, GADD45B, GFM2, GOLGA8A, HDDC2, HIF1A, HNRNPA1L2, HNRNPD, HNRNPDL, HOXA6, HSD17B10, IFT20, IGFBP4, ITGBL1, KRT7, LINC00473, LRIG3, LSM5, LSP1, MAPK1IP1L, MAU2, MBTPS1, METTL17, MICALL2, MIR4435-2HG, MIR503HG, MPHOSPH8, MRPL24, NAXD, NDEL1, NDUFA7, NECTIN2, NEXN, NIFK, NLGN2, NPEPL1, OARD1, OSGEP, PARPBP, PFKP, PILRB, PIP5KL1, POMGNT1, POTEM, PLPP1, PPP4C, PREB, PRRC1, PSMG4, PWWP3A, PXK, PYCR1, PYCR2, RAB3GAP1, RABEPK, RAI14, RAMP1, RAP1GDS1, RARG, RBM25, RBM6, RIPOR2, RNA18SN4, RNF4, SCAMP3, SCFD1, SCHIP1, SDHAF1, SEMA3C, SETBP1, SGTB, SIPA1L1, SLC7A5, SNHG3, SNX4, SPAG7, SULF2, SUPT7L, SYS1, TAF1C, TBC1D9B, FASTKD4, TCEAL6, THOC2, TIPRL, TK1, TKFC, TNPO2, TOMM5, TPM1, TPM2, UBP1, VARS1, WASHC1, WDR12, WDR55, ZBED5, ZCRB1, ZKSCAN1, ZNF521, ZSWIM8 (PMID 25047013)
- ADAM17, AGPAT5, AGTPBP1, AHCTF1, AP5Z1, APOL6, ARHGEF2, ASF1A, ASNS, ATF4, ATG5, BMAL2, CAMSAP2, CARS1, CBS, CCDC93, CCNB1IP1, CD44, CEBPG, CEP57, CFLAR, CHAC1, CRLF3, CSNK1E, CUL5, CYLD, DCLRE1C, DDX21, DLGAP4, DSC3, DSG3, DUOX1, DYNC1LI2, EGFR, EIF2S2, EPRS1, FOXD1, FUBP1, GABRP, GART, GFOD1, GLRX3, GNAI1, GPR161, GPRIN2, GTPBP2, HNRNPH3, HPS5, IDUA, IFNGR1, IFRD1, IL1RAP, IQCB1, ITGB8, KATNA1, KLF5, KLHL18, KLHL24, LAMP3, LPAR3, MAP2, MGA, MKLN1, MME, MPZL1, MRPS15, MTIF2, MYO10, N4BP1, NCK1, NPAS2, NPC1, PELI1, PHGDH, PICALM, PIM1, PLD1, PPP4R3B, PRNP, PSAT1, PTCD3, PTPN2, RAP2B, RIPK2, RND3, RNGTT, SERBP1, SERPINB5, SETD4, SLC16A1, SLC35F2, SLC5A3, SLC6A15, SLC7A1, SLCO4A1, SOS1, SUPV3L1, TAP2, TARS1, TBC1D31, TLR2, TRIT1, TSR1, TUT4, TXN, TYMP, UPP1, USP25, UTP25, VRK2, WARS1, YARS1, YBX3, YOD1, ZFAND5 (PMID 20678512)
- ACAT2, AKR1C1, AKR1C2, ALDH3A1, ATOX1, ATP5F1E, ATP5MK, ATP5ME, COX17, COX5B, COX6A1, COX6B1, COX6C, COX7A2, COX7B, COX8A, DUSP23, ELOB, ETNK2, FDPS, GJC2, HCFC1R1, IFITM2, IFITM3, IGFL2-AS1, LNX2, TMT1A, MRPL54, MT1E, MT-RNR1, MTRNR2L12, NDUFB1, NDUFB2, NDUFC1, OST4, POLR2L, ROMO1, RPL23, RPL27, RPL28, RPL31, RPL32, RPL34, RPL35, RPL35A, RPL36, RPL38, RPL41, RPLP1, RPLP2, RPS11, RPS12, RPS15, RPS15A, RPS18, RPS19, RPS20, RPS21, RPS23, RPS25, RPS27, RPS29, S100A14, S100A2, S100A6, S100A8, S100A9, SAA1, SCNN1B, SLC16A4, SLIRP, SNCG, SNHG5, SNHG6, SNRPD2, SYT8, TIMM8B, TM7SF2, TMEM258, TNNI2, TOMM7, TSC22D3, UQCR10, UQCRQ, WFDC21P (PMID 38568856)
- ABHD2, ACTL7B, ACTRT2, ADAMTSL5, ADIPOQ, ALPL, AOC2, ATG14, C1QTNF5, CEL, CRLF1, CYP7A1, DUSP9, EFCC1, FAM131B, FBXO24, FSCN1, FZD9, HKDC1, HOXB3, HOXB9, HSD11B2, IL37, LGR4, LRFN1, LRIT1, LTB4R2, MAGEE1, MDFI, MESP1, MEX3D, P3H4, RASL10B, RNF207, SCAMP5, SEMA6A, SIX5, SLC5A11, SNX16, SYMPK, TENM3, TLR6, TRAM2, TTC23, TUB, UNC5B, ZNF658B, ZNF697, ZNF784 (PMID 23146750)
- ATF3, ATP1B1, BASP1, BHLHE40, BTG1, CAMK2N1, CDK2AP2, CDKN1A, CDKN2C, CDKN3, CEBPD, CLDN4, CYP1A1, CYP1B1, EFNB2, ETS2, GADD45A, GPRC5A, H2AC6, H2BC21, ID3, JUP, KRAS, L1CAM, MXD4, MYH6, NCOA3, NEDD9, PLPP2, PLPP3, PMEPA1, POLD4, SLC7A11, SOX2, SOX4, SQSTM1, STEAP1, TCF25, TIMP3, TRIM16, UGT1A3, YPEL5, ZFP36L1 (PMID 16474171)
- BTBD2, C14orf132, C5, CARHSP1, CCL2, CFB, COL5A1, DAAM1, EPDR1, FEZ1, GNG4, IRF1, KCNK1, KRCC1, LAMTOR2, MAGED1, MFAP4, MSRB2, NCOA1, NFIB, PLAAT4, PPP1R21, PRICKLE1, PYCARD, RAPGEF1, RARRES1, RERG, RIPOR3, S100A4, SHISA2, SLC8B1, SYK, THNSL2, TMBIM4, TNNT2, TXNIP, UBE2L6, WBP1 (PMID 25912373)
- AXL, BAMBI, C1orf116, CCAT1, COL1A2, COL3A1, EEF1A1P5, FGFBP1, FOSL1, FTH1P10, IRS2, KRT13, KRT14, KRT4, KRT6A, MED27, MRPL55, MT1X, MT2A, MYC, NDUFB5, NOC4L, RMRP, RN7SK, RN7SL2, RPL41P1, RPL7AP6, RPS19BP1, SCARA3, SLC4A11, SNAI2, SRM, THBS1, TPTE2P5, TRMT61A, ZBED2 (PMID 29718440)
- ADRA2A, ALPG, CDYLP1, COXFA4L2, CYP26A1, DAZL, DDIT4-AS1, DYNAP, ECEL1P1, ECEL1P2, FAM20A, HTR1D, INHBA, IRX1, IRX2, IRX2-DT, LINC02473, MB, MYL3, NPPB, OLIG3, OTX2, RIIAD1, SCT, SGMS2, SHOX, SLC14A1, SMIM43, SOX21, SSTR3, TMC1, UBBP2 (PMID 33476716)
- ACKR2, ASAH1, CIRBP, FAM107A, FOLR1, FOXJ1, GALR2, GSDMD, H2BC5, HMGN2, HSD17B14, KRT17, LEFTY2, LGALS1, MAPK13, MEOX1, MFGE8, NIBAN2, PHF11, RMI2, SNHG32, SPSB3, SQLE, SSC4D, TINF2, TNFRSF25, TSC22D1, TSPAN12, VCPKMT (PMID 19371625)
- BLNK, BMF, CLDN8, CRYBG2, CYSRT1, FILIP1L, GNRHR2, IGFBP3, IGSF9, IKZF2, IPO9-AS1, KRTAP2-3, LINC01133, LINC01559, LRRC4, MFAP2, MIR197, MIR5008, MIR597, MIR6795, NDRG1, NECTIN4, NT5C1B-RDH14, ODAPH, RASSF2, RBBP8NL, RNF224, TGM1, UNC5B-AS1 (PMID 36828454)
- ATP2A3, CEACAM3, EIF5A, ELAC2, ETFB, GALNT3, JUNB, MYCBP, NDC80, NR1H2, OSBP2, PDE4C, PTPRO, RBM38, ROR2, SEC16A, SETD1A, STX1A (PMID 15223131)
- ALAD, CCNG2, DYRK2, EFNA1, EPAS1, EPHA4, KYNU, LIPH, PPARG, RHBDF1, SSBP2, TFPI, UPK2 (PMID 28711546)
- BAD, BCL2, CCND2, CDH1, CST6, FOXA1, GATA3, HIC1, ID1, JUN, NOTCH1, SRC, TJP1 (PMID 26363213)
- BRCA1, ERBB3, FZD5, H1-10, HOXB7, HOXC6, HSPA6, MAP3K7, PIAS3, SOCS2, TGFB2, TRIM24, WNT5A (PMID 16029874)
- CES2, CES5A, GSTA5, SULT1B1, SULT1C3, SULT2A1, SULT6B1, UGT1A10, UGT1A4, UGT1A6, UGT1A8, UGT1A9 (PMID 24214726)
- ARHGAP26, CDK5RAP2, CSF2, CTBP1, DHRS12, ENC1, ESR2, EVPL, FKBP5, NF1, TNNI3 (PMID 18007998)
- BCAS3, CEBPA, CEBPB, RUMY3, GPR27, PRKCD, PRR15L, SLC25A21, TMEM238, TSNAX-DISC1 (PMID 32387340)
- C4A, CALCRL, EIF3CL, JMJD7-PLA2G4B, NPIPA3, PEDS1-UBE2V1, PIWIL1, TP53TG3, TPTEP2-CSNK1E, ZNF117 (PMID 37244401)
- CASP1, CD40, CD70, FAS, MCL1, NAIP, TNFRSF10A, TNFRSF1A, TRAF3, XIAP (PMID 33312107)
- SNORD116-21, SNORD117, SNORD27, SNORD28, SNORD44, SNORD50A, SNORD58A, SNORD59A, SNORD59B, SNORD82 (PMID 26248216)
- ATM, BRCA2, BTG2, CASP2, CASP9, CHEK2, FADD, FOXO3, PPM1D (PMID 36982678)
- DCTN3, MCOLN1, METTL14, XIST, YTHDC1, YTHDC2, YTHDF1, YTHDF2, YTHDF3 (PMID 38354435)
- ENO3, FBP1, GCK, HK3, PCK2, PDPR, PRPS1, PRPS1L1, RBKS (PMID 31121516)
- ATP1A2, ATP6V0A2, GRIN1, LPO, MTOR, OLIG2, SHANK2, SLC6A4 (PMID 34748853)
- APLN, KMT2C, KMT2E, KMT5B, NR3C1, SETD5, SIRT2 (PMID 32030086)
- ATR, BBC3, RB1, SIRT1, STAT1, TADA3, TP53BP2 (PMID 36235125)
- AS3MT, HSPA1B, HSPA8, NOL9, PNO1, ZNF460 (PMID 24901218)
- BIRC5, BUB1B, CCNB1, CDC20, HMGCS1, MAD2L1 (PMID 27979917)
- IGF1, MSI1, NES, SOX1, TH, TUBB3 (PMID 27271280)
- MIR15B, MIR26B, MIR27B, MIR342, MIRLET7C, MIRLET7G (PMID 22403704)
- ARF6, GLI3, MIR149, MIR765, SUFU (PMID 28238728)
- CACNA1C, KCNAB1, KCNAB3, KCNMA1, NPR1 (PMID 36385337)
- ABCA1, FABP4, ICAM1, VEGFA (PMID 30352284)
- ALDH1A3, PRICKLE2-AS3, PSCA, SEMA5A (PMID 28591870)
- BMP2, BMP7, RUNX2, SP7 (PMID 35628159)
- CAT, GPX1, HMOX1, SOD1 (PMID 29964091)
- CRX, HSPA7, IL19, OAS1 (PMID 36126549)
- CYP11B2, CYP17A1, HSD3B2, STAR (PMID 26751127)
- EGF, MMP2, MMP9, MUC1 (PMID 31230753)
- LIG3, OGG1, UNG, XRCC1 (PMID 36633214)
- PTEN, RPS6, TSC1, TSC2 (PMID 21890461)
- ACADL, ACADM, ACADS (PMID 32763284)
- CDCA8, SGO2, SPC25 (PMID 19490990)
- CDKN2A, KDM5B, NSD1 (PMID 31610501)
- CXCL8, GPER1, PCSK1 (PMID 25878060)
- FDXR, HSD17B2, HSD17B3 (PMID 33258555)
- LGR5, RNF144B, SLC2A12 (PMID 34831106)
- CDKN1B, TP53 (PMID 27998958)
- CSNK1A1, MIR214 (PMID 32360864)
- CYP11A1, HSD17B1 (PMID 21273127)
- DNMT1, DNMT3A (PMID 28597690)
- DROSHA, MIR192 (PMID 28483554)
- GATA2, KLF2 (PMID 31536135)
- GATA4, NR5A1 (PMID 20064783)
- GRIA2, REST (PMID 30953815)
- HNF1B, PPARA (PMID 32623698)
- IL1B, TNF (PMID 32976960)
- MMP11, NEK10 (PMID 22574217)
- NOTCH2, NOTCH3 (PMID 38736411)
- NR2F2, NR4A2 (PMID 37715983)
- PAQR7, PGRMC1 (PMID 37084542)
- SPATS2, WDR91 (PMID 17989879)
- ABCG2 (PMID 27036933)
- APOA1 (PMID 31842455)
- ARNT2 (PMID 21771643)
- BAX (PMID 15461258)
- BIK (PMID 24062438)
- CASP3 (PMID 23850738)
- COMT (PMID 24040167)
- CYP19A1 (PMID 22120136)
- EPHA10 (PMID 32756504)
- ESR1 (PMID 14709801)
- GABBR2 (PMID 24284790)
- GJB2 (PMID 30187510)
- HLA-G (PMID 33953208)
- HNF4A (PMID 23184660)
- ID2 (PMID 35069845)
- IL4 (PMID 31714645)
- IL6 (PMID 28736254)
- INSL3 (PMID 23284716)
- ITGB1 (PMID 32981897)
- KMT5A (PMID 27114721)
- LEP (PMID 24349194)
- LPL (PMID 22662114)
- MAPK1 (PMID 32963737)
- MIR21 (PMID 23629000)
- MKI67 (PMID 28701262)
- MUC2 (PMID 30841469)
- MUTYH (PMID 31875995)
- PAX6 (PMID 25051057)
- PRL (PMID 26021997)
- RARRES2 (PMID 29653259)
- SCNN1G (PMID 27522653)
- SELENBP1 (PMID 15159206)
- SLC12A5 (PMID 23440186)
- SLC2A4 (PMID 38200540)
- SUV39H1 (PMID 28765096)
- TAT (PMID 26196221)
- TET2 (PMID 32105160)
- TFF1 (PMID 31916403)
- TMEM139 (PMID 23019147)
- UQCRC1 (PMID 30099677)
- VCAM1 (PMID 32559890)

Bisphenol A results in increased expression of mRNA:
- AARS1, ABCB6, ABCC1, ABCC4, ABCC5, ABHD4, ABHD6, ABRAXAS1, ACAP2, ACVR1, ADAMTS1, ADCY9, ADGRA3, ADGRG1, ADGRL2, ADH1C, ADHFE1, AFF3, AHCYL2, AHR, AKR1C6P, ALDH1L2, ALDH2, ALDH3B1, ALDOC, ALG12, ALKBH2, ALPK1, AMIGO1, AMT, ANGPTL2, ANK2, ANK3, ANKFY1, ANKIB1, ANKRD11, ANKRD13C-DT, ANO10, APOC4, APOL1, APOL6, APPBP2, ARAP1, ARHGAP12, ARHGAP42, ARHGEF2, ARHGEF6, ARID5B, ARL4D, ARMC9, ARMCX1, ARMCX6, ARRDC3, ARSA, ARSD, ASAH1, ASAP3, ASB13, ASNS, ASS1, ATG2B, ATP12A, ATP13A3, ATP6V0A1, ATP6V0D1, ATP6V1A, ATP6V1B2, ATP6V1C1, ATP7A, ATP9A, ATRN, ATRX, ATXN1, ATXN7L1, B4GAT1, BAMBI, BCAS3, BCKDHA, BEX4, BHLHE40, BICC1, BIN1, BLTP1, BNIP3L, BRD2, BTBD8, C16orf78, C1orf167, C1R, C1S, CABCOCO1, CACNA1E, CACNB1, CACNB3, CADM1, CALHM2, CALHM5, CAMKK1, CAPNS1, CASP8, CAT, CC2D2A, CCDC146, CCL7, CCN3, CCNG2, CCNI, CCPG1, CD109, CD302, CD70, CDH6, CDIN1, CDKL1, CDS2, CEBPG, CERS6, CERT1, CES2, CHAC1, CHD3, CHLSN, CHRM2, CIART, CLCN3, CLCN4, CLCN5, CLCN7, CLEC4A, CLEC5A, CLIP2, CLIP3, CLIP4, CLN8, CLPTM1, CLU, IFT38, CMBL, CNBD1, CNNM2, COL9A2, CPD, CPT1C, CREBRF, CREG1, CSRNP3, CST1, CSTA, CTNS, CTSA (PMID 29275510)
- CTSD, CTSF, CTSO, CUL7, CXXC5, CYB5D2, CYBRD1, CYP2U1, CYP51A1, DAB2, DBP, DCAF5, DDIT4, DDR1, DDR2, DDX60, DENND10, DEPP1, DGLUCY, DHCR24, DHCR7, DIP2B, DISP1, DLG4, DLGAP1-AS1, DMBT1, DMXL2, DNAJC13, DNAJC16, DNAJC18, DNASE2, DOCK10, DOCK11, DOCK4, DPYSL2, DSTYK, DTNA, DTX3L, DVL2, DYNAP, DYNC1H1, DYNC2H1, DZIP1, EBF1, ECH1, EFR3A, EGFL7, EGFR, EHBP1, EHD3, EIF4EBP1, ELP3, ENO2, ENPP2, ENTPD1, ENTPD5, EPAS1, EPHX1, ERBB2, ERG28, ERO1B, EXOC4, EXT1, EYA4, EZH1, F2RL2, FADS2, FAM135A, FAM13A, FAM149B1, FAM171B, FAM220A, FAM234A, FAM43A, RIPOR3, FAT1, FAXDC2, FBLN1, FBLN5, FBXL20, FBXO17, FBXO6, FDFT1, FDXR, FECH, FKBP6, FLRT2, FNIP1, FOXF1, FOXRED2, FRMPD4, FRY, FTH1P5, FTHL18P, FYCO1, FZD4, G6PD, GAB1, GABRR1, GAL3ST4, GALM, GAREM1, GARS1, GASK1B, GATB, GBA1, GGA2, GID4, GIGYF2, GK, GLB1, GLG1, GM2A, GMDS, GMPR, GNA13, GNAS, GNPDA1, GNS, GOLGB1, GPAT3, GPC4, GPC6, GPR108, GPR137B, GRB10, GRIA4, GRK5, GRN, GSE1, GSR, GSTM4, GSTM5, HACD4, HECTD1, HECW1, HEMGN, HERPUD1, HES7, HEY1, HGSNAT, HIPK2, HIPK3, HKDC1, HLCS, HMGCL, HOXA5, HRH1, HS1BP3, HSDL1 (PMID 29275510)
- HSPA2, HSPA4L, IARS1, ICAM4, IDH1, IDSP1, IFI16, IFI35, IFIT1, IFIT2, IGF2R, IGKV1D-27, IL1R1, IL6R, IL6ST, INKA2, INPP4B, INTS2, INVS, IQCF1, IRF9, ITGA11, ITGA8, ITPR1, JADE3, JAG1, JMY, KANSL1L, KAT6B, KCNAB2, KCNE4, KCNJ2, KCNN2, KDM5B, KDSR, KIAA0825, KICS2, KIDINS220, KIF13A, KIF27, KLHDC7A, KLHL24, KLRC3, KMT2E, KYNU, L3MBTL3, LAMA2, LAMA4, LAMB1, LAMB2, LDB2, LGALS3BP, LGALS8, LINC00965, LIPA, LIPC, LITAF, LMCD1, LMLN, LONP1, LPCAT1, LPCAT3, LRP1B, LRP4, LRP6, LRRC28, LRRC75B, LRRIQ3, LSS, LTBR, LURAP1L, LY6E, LYST, MAF1, MAFG, MAN1A1, MANBA, MAP1LC3B2, MAP3K1, MAPK12, MAPK3, MAPKAPK3, MARCHF8, MBD5, MBTPS1, MCOLN1, MCTP2, MDM2, ME1, MEF2A, MEGF9, METTL27, MFAP4, MFF, MGAM, MIA3, MICU1, MLEC, MOCOS, MORN4, MPDZ, MPI, MRGBP, MRPL45, MRPS6, MSC, MSMO1, MTHFD2, MTHFR, MTMR3, MTMR4, MTURN, MYCN, MYLK3, MYLK4, NARS1, NBEA, NCOA7, NDN, NDRG1, NEK6, NEK9, NEO1, NEU1, NIBAN3, NID2, NMRAL2P, NNT, NPC1, NPTX1, NR1D2, NRP2, NT5C2, NUCB1, NUPR1, OPN3, OR10K1, OR13F1, OR1C1, OR1L1, OR4G2P, OR6C1, OR7E121P, OSBPL1A, OSGIN1, OSMR, PAG1, PAMR1, PAPPA, PARD3 (PMID 29275510)
- PARD6G, PARP14, PARP9, PATL1, PCBP3, PCDH18, PCDHB14, PCK2, PCMTD1, PCMTD2, PCYOX1, PCYT2, PDE1C, PDE5A, PDGFD, PDGFRA, PDK2, PDZRN3, PELI2, PEMT, PEPD, PFKFB2, PFKM, PGAP1, PGAP2, PGD, PGM1, PHF3, PHGDH, PHLDA1, PHYH, PI4K2A, PIK3IP1, PIR, PKDCC, PLCD1, PLCD3, PLCG1, PLCG2, PLD1, PLD3, PLEKHF1, PLEKHM1P1, PLEKHM2, PLEKHM3, PLPP3, PLPPR4, PLTP, PMP22, POPDC3, POR, PPP1R3B, PPP1R3C, PRAF2, PREPL, PRICKLE2, PRKAR2B, PRKG1, PRNP, PROS1, PROS2P, PRRG1, PRRG4, PSAT1, PSD3, PSENEN, PSG4, PSMF1, PTK7, PTPN13, PTPRM, PXK, QPRT, RAB19, RAB27B, RAB29, RAB36, RAB7A, RAB9A, RABGAP1, RAD50, RAI2, RALGAPA2, RALGAPB, RAPGEF1, RARG, RB1CC1, RDH10, REV3L, RFFL, RGL1, RHBDD1, RHBDD2, RHOBTB1, RHOBTB3, RNF20, RNF213, RNF24, ROBO2, RPS6KA2, RRAGC, RXRG, SAMD9L, SARS1, SASH1, SAT2, SATB1, SBF1, SCAP, SCEL, SCMH1, SCN3A, SCPEP1, SCRN1, SCUBE2, SDSL, SEL1L, SEL1L3, SELENBP1, SERGEF, SERPINF1, SESN2, SESN3, SHC3, SHMT2, SIL1, SLC12A6, SLC12A8, SLC13A3, SLC16A14, SLC16A6, SLC16A9, SLC25A36, SLC25A39, SLC26A11, SLC27A1, SLC2A10, SLC2A12, SLC2A13, SLC30A1, SLC34A2, SLC35E2A, SLC35F6, SLC38A1, SLC38A4, SLC38A6, SLC38A7, SLC3A1, SLC3A2, SLC40A1 (PMID 29275510)
- SLC41A1, SLC43A2, SLC44A1, SLC44A2, SLC49A4, SLC50A1, SLC5A3, SLC67A1, SLC6A10PB, SLC6A9, SLC7A11, SLC7A14, SLC8B1, SLC9A9, SLC9B2, SLFN5, SLITRK6, SMAD6, SMAD7, SMG5, SMOX, SMPDL3A, SNORD115-37, SNORD116-10, SNX29, SNX29P1, SNX29P2, SNX30, SOX6, SPACA9, SPATA20, SPG21, SPNS1, SPOCK1, SPR, SPRR2B, SQSTM1, SREBF2, SRRM4, SRXN1, STAM, STARD5, STAT1, STAT2, STAT6, STXBP1, SULF1, SUOX, SUPT6H, SV2A, SYNE3, SYT11, SYT14, TACR1, TAF6L, TANC1, TAPBPL, TARS1, TAS2R20, TBC1D14, TBC1D5, TBC1D8B, TBX5, TBXAS1, TCAIM, TCEA1, TCEAL3, TCEAL7, TCN2, TCP11L2, TDP2, TEX264, TFAP2A-AS1, THBS2, THNSL1, THSD4, TIMP4, TKFC, TKT, TLK1, TM7SF2, TMC7, TMEM119, TMEM135, TMEM144, TMEM164, TMEM175, TMEM179B, TMEM198B, TMEM230, TMEM26, TMEM260, TMEM268, TMEM42, TMTC1, TMTC2, TNFRSF21, TNKS, TNRC6B, TOLLIP, TOX, TP53, TP53BP1, TP53INP1, TPCN1, TPP1, TRAF7, TRANK1, TRAPPC6A, TRAPPC9, TREML3P, TRIM16, TRIM16L, TRIM2, TRPM7, TRPS1, TSC1, TSC22D1, TSPAN12, TSPYL2, TTC21A, TTLL1, TUT4, TXNIP, TXNRD1, TXNRD3, UBE2H, UBE4B, ULBP1, UNC5B, UNC93B1, USP40, USP41P, USP44, USP46, UST, VAC14, VAT1L, VEGFB, VLDLR, VPS26C, VPS35L, VPS39, VPS41, VPS8, WARS1, WBP1, WDFY1, WDR19, WDR45 (PMID 29275510)
